Ortholog: cell division control protein 24
KEGG ortholog K11236
Symbol: CDC24

## Pathways
- MAPK signaling pathway - yeast (map04011)

## Genes in model organisms
- Saccharomyces cerevisiae (budding yeast): CDC24
- Schizosaccharomyces pombe (fission yeast): scd1

## Cross-references
- COG: COG5422

## References
- Gao XD et al. Sequential and distinct roles of the cadherin domain-containing protein Axl2p in cell polarization in yeast cell cycle. Mol Biol Cell 18:2542-60 (2007) PMID:17460121
